(2Z,6E)-farnesyl diphosphate = (Z)-alpha-bisabolene + diphosphate
Rhea reaction RHEA:68844

Left side:
- (2Z,6E)-farnesyl diphosphate [2-cis,6-trans-farnesyl diphosphate(3−)]: CHEBI:162247; formula C15H25O7P2, charge -3; SMILES CC(C)=CCC/C(C)=C/CC/C(C)=C\COP(=O)([O-])OP(=O)([O-])[O-]
Right side:
- (Z)-alpha-bisabolene [(Z)-α-bisabolene]: CHEBI:49241; formula C15H24, charge 0; SMILES CC(C)=CC/C=C(/C)C1CC=C(C)CC1
- diphosphate [diphosphate(3−)]: CHEBI:33019; formula HO7P2, charge -3; SMILES O=P([O-])([O-])OP(=O)([O-])O
Reaction SMILES (left to right): CC(C)=CCC/C(C)=C/CC/C(C)=C\COP(=O)([O-])OP(=O)([O-])[O-]>>CC(C)=CC/C=C(/C)C1CC=C(C)CC1.O=P([O-])([O-])OP(=O)([O-])O
Status: approved, chemically balanced.

Enzymes curated in Swiss-Prot (1 proteins, 1 organisms):
- Nezara viridula (Southern green stink bug) (Cimex viridulus): TPS, IDS-type sesquiterpene synthase (A0A386JV86; experimental; PMID:30267360)

Literature: PMID:26936952
